MNXR202424: reaction in the MetaNetX namespace

Reaction: 2 PMF (MNXM01) [side 1] + L-alanyl-L-alanine (MNXM1364009) [side 1] = 2 PMF (MNXM01) [side 2] + L-alanyl-L-alanine (MNXM1364009) [side 2]
Mass and charge balanced. Transport between compartments.

The same reaction in each source database:
- Rhea 76183: L-alanyl-L-alanine(out) + 2 H(+)(out) = L-alanyl-L-alanine(in) + 2 H(+)(in)
